MRAS (muscle RAS oncogene homolog)
Signalling relations curated in SPIKE. Organism: Homo sapiens.

Interacts with: RASSF5 (IP) [PMID 16713569]; AFDN (Y2H) [PMID 10446149]